Senescence-Associated Glycine max (Gm)NAC Genes: Integration of Natural and Stress-Induced Leaf Senescence
Senescence-Associated Glycine max (Gm)NAC Genes: Integration of Natural and Stress-Induced Leaf Senescence. Otto Teixeira Fraga, et al. Int J Mol Sci. 2021 Aug;22(15):8287. PMC8348617, F2

Integration of senescence signals and stress signals in the DCD/NRP-mediated cell death response. Leaf senescence, ER stress, and osmotic stress induce the expression of GmERD15, which upregulates GmNRPs to initiate a signaling cascade that culminates in the induction of GmNAC030 and GmNAC081 expression. The NAC transcription factors form a heterodimer to fully induce VPE promoter activation, leading to VPE expression and subsequent execution of a cell death program. The phytohormones positively regulate the signaling pathway, and the ER-resident molecular chaperone BiP acts as a negative regulator of cell death by modulating the expression and activity of the cell death pathway components. This DCD/NRP-mediated cell death signaling is conserved in other plant species, and the Arabidopsis orthologs are shown at the bottom of the figure.

Automatic matches of the figure's words to Homo sapiens gene names (unchecked): MAX, NRP2, NRP1, SAG
